Relations of Homo sapiens phosphatidyl-N,N-dimethylethanolamine in Recon X, through Pathway Commons
The pairs below are inferred automatically from reactions and complexes. Any citations are for those, not for the pair itself.

phosphatidyl-N,N-dimethylethanolamine is produced from S-adenosyl-L-methionine [PMID 12431977]; phosphatidyl-N-methylethanolamine [PMID 12431977].
phosphatidyl-N,N-dimethylethanolamine is used to produce 1,2-diacyl-sn-glycero-3-phosphocholine(1+) [PMID 12431977]; S-adenosyl-L-homocysteine [PMID 12431977].
phosphatidyl-N,N-dimethylethanolamine reacts with S-adenosyl-L-methionine [PMID 12431977].